A human disease entry

## Genes
PNPLA8 (patatin like domain 8, phospholipase A2)

This disease is Mitochondrial myopathy with lactic acidosis.
KEGG disease H02201
Category: Inherited metabolic disorder

Mitochondrial myopathy with lactic acidosis is an autosomal recessive metabolic myopathy associated with chronic lactic acidemia, growth failure, and nerve deafness. It has been reported that loss of function mutations in PNPLA8 encoding calcium-independent phospholipase A2 gamma cause this disease.

## Classification
Human diseases in ICD-11 classification > 08 Diseases of the nervous system > Diseases of neuromuscular junction or muscle > Primary disorders of muscles > 8C73  Mitochondrial myopathies

## Cross-references
ICD-11: 8C73.Y
MeSH: C537476
OMIM: 251950

## References
Saunders CJ et al. Loss of function variants in human PNPLA8 encoding calcium-independent phospholipase A2 gamma recapitulate the mitochondriopathy of the homologous null  mouse. Hum Mutat 36:301-6 (2015) doi:10.1002/humu.22743
Hackett TN Jr et al. A metabolic myopathy associated with chronic lactic acidemia, growth failure, and nerve deafness. J Pediatr 83:426-31 (1973) PMID:4725145
